SNRNP70 (small nuclear ribonucleoprotein 70kDa (U1))
Signalling relations curated in SPIKE. Organism: Homo sapiens.

- Member of: U1 snRNP (complex)
- Interacts with: SMAD1 (Y2H) [PMID 15231748]; RNF11 (Y2H) [PMID 15231748]; SMAD9 (Y2H) [PMID 15231748]; GSK3B (Y2H) [PMID 17145710, 17353931]; NUDT21 (IP) [PMID 16713569]; SKIL (Y2H) [PMID 15231748]; SMAD3 (Y2H) [PMID 15231748]; SMAD4 (Y2H) [PMID 15231748]; SF3A2 [PMID 17332742]; SMAD5 (Y2H) [PMID 15231748]; SRSF2 (IP) [PMID 16713569]; RNPS1 (Y2H) [PMID 17145710, 17353931]; CEP63 (Y2H) [PMID 17145710]; PRPF40A (IP) [PMID 15231748, 16713569]; DNAJA3 (IP) [PMID 16713569]; PRMT1 (IP) [PMID 16713569]; SMURF2 (Y2H) [PMID 15231748]; SCAF11 (IP) [PMID 16713569]; PRKD2 (Y2H) [PMID 15231748]; KLHL8 (IP) [PMID 16713569]; SMAD2 (Y2H) [PMID 15231748]; WBP4 [PMID 16055720]